O-linked glycosylation of mucins

Organism: Homo sapiens
Source: Reactome R-HSA-913709; GO: protein O-linked glycosylation via N-acetylgalactosamine (GO:0016266)

Mucins are a family of high molecular weight, heavily glycosylated proteins (glycoconjugates) produced by epithelial tissues in most metazoa. Mucins' key characteristic is their ability to form gels; therefore they are a key component in most gel-like secretions, serving functions from lubrication to cell signalling to forming chemical barriers. To date, there are approximately 20 genes that express mucins. Mature mucins are composed of two distinct regions:
(1) The amino- and carboxy-terminal regions are very lightly glycosylated, but rich in cysteines. The cysteine residues participate in establishing disulfide linkages within and among mucin monomers.
(2) A large central region rich in serine, threonine and proline residues called the variable number of tandem repeat (VNTR) region which can become heavily O-glycosylated with hundreds of O-GalNAc glycans.
N-acetyl-galactosamine (GalNAc) is the first glycan to be attached, forming the simplest mucin O-glycan. After this, several different pathways are possible generating "core" structures. Four core structures are commonly formed, several others are possible but infrequent. O-linked glycans are often capped by the addition of a sialic acid residue, terminating the addition of any more O-glycans (Brockhausen et al, 2009; Tarp and Clausen, 2008).
Evidence (PubMed): 17988798

Part of: O-linked glycosylation
Child pathways:
- Termination of O-glycan biosynthesis

Steps in order:

Step 1. Addition of GalNAc to mucins to form the Tn antigen
UDP-GalNAc + Mucins => Tn antigens + H+ + UDP
Compartment: Golgi lumen
Enzyme or catalyst: GALNTs [Golgi membrane], polypeptide N-acetylgalactosaminyltransferase activity (EC 2.4.1.41)
The family of UDP GalNAc:polypeptide N acetylgalactosaminyltransferases (GalNAc transferases, GALNTs) carry out the addition of N acetylgalactosamine on serine, threonine or possibly tyrosine residues on a wide variety of proteins, and most commonly associated with mucins (Wandall et al. 1997). This reaction takes place in the Golgi apparatus (Rottger et al. 1998). There are 20 known members of the GALNT family, 15 of which have been characterised and 5 candidate members which are thought to belong to this family based on sequence similarity (Bennett et al. 2012). The GALNT-family is classified as belonging to CAZy family GT27. The Tn antigen is the simplest possible amino acid–carbohydrate glycoconjugate and comprises a GalNAc α-O-linked to either serine or threonine. In normal mammalian mucins, GalNAc is substituted by Gal, GlcNAc, or GalNAc forming up to eight different core structures. The unsubstituted Tn antigen is often found in cancer and is associated with poor prognosis (Kamerling 2007).
Where:
  UDP-GalNAc = UDP-N-acetyl-alpha-D-galactosamine(2-)
  Mucins = any of MUC1(24-1255), MUC2, MUC3A, MUC3B(?-901), MUC4(29-4687), MUC5AC, MUC5B(26-5703), MUC6(23-2439), MUC7, MUC12, MUC13, MUC15, MUC16, MUC17, MUC19(?-6254), MUC20, MUC21, MUCL1
  Tn antigens = any of GalNAc-MUC1(24-1255), GalNAc-MUC12, GalNAc-MUC13, GalNAc-MUC15, GalNAc-MUC16, GalNAc-MUC17, Tn antigen (MUC19), GalNAc-MUC2, GalNAc-MUC20, GalNAc-MUC21, GalNAc-MUC3A, Tn antigen (MUC3B), GalNAc-MUC4, GalNAc-MUC5AC, Tn antigen (MUC5B), Tn antigen (MUC6), GalNAc-MUC7, GalNAc-MUCL1
  GalNAc-MUC1(24-1255): with O-(N-acetylamino)galactosyl-L-serine
  GalNAc-MUC12: with O-(N-acetylamino)galactosyl-L-serine
  GalNAc-MUC13: with O-(N-acetylamino)galactosyl-L-serine
  GalNAc-MUC15: with O-(N-acetylamino)galactosyl-L-serine
  GalNAc-MUC16: with O-(N-acetylamino)galactosyl-L-serine
  GalNAc-MUC17: with O-(N-acetylamino)galactosyl-L-serine
  Tn antigen (MUC19): with O-(N-acetylamino)galactosyl-L-serine
  GalNAc-MUC2: with O-(N-acetylamino)galactosyl-L-serine
  GalNAc-MUC20: with O-(N-acetylamino)galactosyl-L-serine
  GalNAc-MUC21: with O-(N-acetylamino)galactosyl-L-serine
  GalNAc-MUC3A: with O-(N-acetylamino)galactosyl-L-serine
  Tn antigen (MUC3B): with O-(N-acetylamino)galactosyl-L-serine
  GalNAc-MUC4: with O-(N-acetylamino)galactosyl-L-serine
  GalNAc-MUC5AC: with O-(N-acetylamino)galactosyl-L-serine
  Tn antigen (MUC5B): with O-(N-acetylamino)galactosyl-L-serine
  Tn antigen (MUC6): with O-(N-acetylamino)galactosyl-L-serine
  GalNAc-MUC7: with O-(N-acetylamino)galactosyl-L-serine
  GalNAc-MUCL1: with O-(N-acetylamino)galactosyl-L-serine
  GALNTs = any of GALNT1(1-559), GALNT10, GALNT11, GALNT12, GALNT13, GALNT14, GALNT2(1-571), GALNT3, GALNT4, GALNT5, GALNT6, GALNT7, GALNT8, GALNT9, GALNT15, GALNT16, GALNT18, GALNTL5, GALNTL6, WBSCR17 (GALNT17)
Evidence (PubMed): 9295285, 22183981, 9394011
Leads to: step 10, step 12, step 2, step 8, step 6, step 11
Leads on, in another pathway, to: ST6GAL1 transfers sialic acid to Tn antigens to form sTn antigens (in Termination of O-glycan biosynthesis)

Step 2. C1GALT1 transfers Galactose to the Tn antigen forming Core 1 glycoproteins (T antigens)
Tn antigens + UDP-Gal => H+ + T antigens + UDP
Compartment: Golgi lumen
Enzyme or catalyst: C1GALT1:C1GALT1C1 [Golgi membrane], N-acetylgalactosaminide beta-1,3-galactosyltransferase activity (EC 2.4.1.122)
Glycoprotein N acetylgalactosamine 3 beta galactosyltransferase 1 (C1GALT1; MIM:610555) mediates the transfer of Galactose (Gal) from UDP galactose to single O-linked GalNAc residues (Tn antigens) to form Core 1 structures on glycoproteins. C1GALT1 is active when in complex with the molecular chaperone C1GALT1C1 (aka COSMC; MIM:300611) which assists the folding and/or stability of C1GALT1. Defects in C1GALT1C1 causes somatic Tn polyagglutination syndrome (TNPS; MIM:300622), characterised by the polyagglutination of erythrocytes by naturally occurring anti Tn antibodies following exposure of the Tn antigen on their surface. Defects in C1GALT1C1 render C1GALT1 inactive and results in the accumulation of the incompletely glycosylated Tn antigen. The Tn antigen is tumour associated, found in a majority of human carcinomas, and is not normally expressed in peripheral tissues or blood cells (Crew et al. 2008, Ju et al. 2014). C1GALT1 and C1GALT1C1 belong to the CAZy family GT31 (CAZy.org).
Where:
  UDP-Gal = UDP-alpha-D-galactose(2-)
  T antigens = any of T-antigen (MUC1), T-antigen (MUC12), T-antigen (MUC13), T-antigen (MUC15), T-antigen (MUC16), T-antigen (MUC17), T-antigen (MUC19), T-antigen (MUC2), T-antigen (MUC20), T-antigen (MUC21), T-antigen (MUC3A), T-antigen (MUC3B), T-antigen (MUC4), T-antigen (MUC5AC), T-antigen (MUC5B), T-antigen (MUC6), T-antigen (MUC7), T-antigen (MUCL1)
  T-antigen (MUC1): with O-(N-acetylamino)galactosyl-L-serine
  T-antigen (MUC12): with O-(N-acetylamino)galactosyl-L-serine
  T-antigen (MUC13): with O-(N-acetylamino)galactosyl-L-serine
  T-antigen (MUC15): with O-(N-acetylamino)galactosyl-L-serine
  T-antigen (MUC16): with O-(N-acetylamino)galactosyl-L-serine
  T-antigen (MUC17): with O-(N-acetylamino)galactosyl-L-serine
  T-antigen (MUC19): with O-(N-acetylamino)galactosyl-L-serine
  T-antigen (MUC2): with O-(N-acetylamino)galactosyl-L-serine
  T-antigen (MUC20): with O-(N-acetylamino)galactosyl-L-serine
  T-antigen (MUC21): with O-(N-acetylamino)galactosyl-L-serine
  T-antigen (MUC3A): with O-(N-acetylamino)galactosyl-L-serine
  T-antigen (MUC3B): with O-(N-acetylamino)galactosyl-L-serine
  T-antigen (MUC4): with O-(N-acetylamino)galactosyl-L-serine
  T-antigen (MUC5AC): with O-(N-acetylamino)galactosyl-L-serine
  T-antigen (MUC5B): with O-(N-acetylamino)galactosyl-L-serine
  T-antigen (MUC6): with O-(N-acetylamino)galactosyl-L-serine
  T-antigen (MUC7): with O-(N-acetylamino)galactosyl-L-serine
  T-antigen (MUCL1): with O-(N-acetylamino)galactosyl-L-serine
  C1GALT1:C1GALT1C1 = complex of 2 C1GALT1C1, 2 Mn2+, 2 C1GALT1
Evidence (PubMed): 18537974, 24643043
Leads to: step 3
Leads on, in another pathway, to: ST3GAL1-4 transfers sialic acid to the T antigen at the alpha 3 position (in Termination of O-glycan biosynthesis); ST6GALNAC2 transfers sialic acid to Core 1 mucins (in Termination of O-glycan biosynthesis)

Step 3. GCNTs transfer GlcNAc from UDP-GlcNAc to Core 1 mucins
UDP-GlcNAc + T antigens => H+ + Core 2 mucins + UDP
Compartment: Golgi lumen
Enzyme or catalyst: GCNTs [Golgi membrane], beta-1,3-galactosyl-O-glycosyl-glycoprotein beta-1,6-N-acetylglucosaminyltransferase activity (EC 2.4.1.102)
The human gene GCNT encodes beta-1,6-N-acetylglucosaminyltransferase which mediates core 2 O-glycan branching by the addition of N-acetylgalactosamine, an important step in mucin-type biosynthesis. There are 3 defined members in humans, 1, 3 and 4 (Bierhuizen and Fukuda, 1992; Yeh et al, 1999; Schwientek et al, 2000). Two members (6 and 7) may be part of the family based on sequence similarity.
Where:
  UDP-GlcNAc = UDP-N-acetyl-alpha-D-glucosamine(2-)
  Core 2 mucins = any of Core 2 (MUC1), Core 2 (MUC12), Core 2 (MUC13), Core 2 (MUC15), Core 2 (MUC16), Core 2 (MUC17), Core 2 (MUC19), Core 2 (MUC2), Core 2 (MUC20), Core 2 (MUC21), Core 2 (MUC3A), Core 2 (MUC3B), Core 2 (MUC4), Core 2 (MUC5AC), Core 2 (MUC5B), Core 2 (MUC6), Core 2 (MUC7), Core 2 (MUCL1)
  Core 2 (MUC1): with O-(N-acetylamino)galactosyl-L-serine
  Core 2 (MUC12): with O-(N-acetylamino)galactosyl-L-serine
  Core 2 (MUC13): with O-(N-acetylamino)galactosyl-L-serine
  Core 2 (MUC15): with O-(N-acetylamino)galactosyl-L-serine
  Core 2 (MUC16): with O-(N-acetylamino)galactosyl-L-serine
  Core 2 (MUC17): with O-(N-acetylamino)galactosyl-L-serine
  Core 2 (MUC19): with O-(N-acetylamino)galactosyl-L-serine
  Core 2 (MUC2): with O-(N-acetylamino)galactosyl-L-serine
  Core 2 (MUC20): with O-(N-acetylamino)galactosyl-L-serine
  Core 2 (MUC21): with O-(N-acetylamino)galactosyl-L-serine
  Core 2 (MUC3A): with O-(N-acetylamino)galactosyl-L-serine
  Core 2 (MUC3B): with O-(N-acetylamino)galactosyl-L-serine
  Core 2 (MUC4): with O-(N-acetylamino)galactosyl-L-serine
  Core 2 (MUC5AC): with O-(N-acetylamino)galactosyl-L-serine
  Core 2 (MUC5B): with O-(N-acetylamino)galactosyl-L-serine
  Core 2 (MUC6): with O-(N-acetylamino)galactosyl-L-serine
  Core 2 (MUC7): with O-(N-acetylamino)galactosyl-L-serine
  Core 2 (MUCL1): with O-(N-acetylamino)galactosyl-L-serine
  GCNTs = any of GCNT1, GCNT3, GCNT4, GCNT7
Evidence (PubMed): 1329093, 10753916, 9915862
Leads to: step 4, step 5

Step 4. A4GNT transfers GlcNAc to core 2 mucins
UDP-GlcNAc + Core 2 mucins => Core 2a mucins + UDP
Compartment: Golgi lumen
Enzyme or catalyst: A4GNT [Golgi membrane], acetylglucosaminyltransferase activity (EC 2.4.1)
Alpha-1,4-N-acetylglucosaminyltransferase (A4GNT) can catalyse the transfer of N-acetylglucosamine (GlcNAc) to core 2 branched mucins, creating an alpha1,4-linkage with beta-Gal residues (arbitrarily named Core 2a mucins) (Nakayama et al. 1999, Zhang et al. 2001).
Where:
  Core 2a mucins = any of Core 2a (MUC1), Core 2a (MUC12), Core 2a (MUC13), Core 2a (MUC15), Core 2a (MUC16), Core 2a (MUC17), Core 2a (MUC19), Core 2a (MUC2), Core 2a (MUC20), Core 2a (MUC21), Core 2a (MUC3A), Core 2a (MUC3B), Core 2a (MUC4), Core 2a (MUC5AC), Core 2a (MUC5B), Core 2a (MUC6), Core 2a (MUC7), Core 2a (MUCL1)
  Core 2a (MUC1): with O-(N-acetylamino)galactosyl-L-serine
  Core 2a (MUC12): with O-(N-acetylamino)galactosyl-L-serine
  Core 2a (MUC13): with O-(N-acetylamino)galactosyl-L-serine
  Core 2a (MUC15): with O-(N-acetylamino)galactosyl-L-serine
  Core 2a (MUC16): with O-(N-acetylamino)galactosyl-L-serine
  Core 2a (MUC17): with O-(N-acetylamino)galactosyl-L-serine
  Core 2a (MUC19): with O-(N-acetylamino)galactosyl-L-serine
  Core 2a (MUC2): with O-(N-acetylamino)galactosyl-L-serine
  Core 2a (MUC20): with O-(N-acetylamino)galactosyl-L-serine
  Core 2a (MUC21): with O-(N-acetylamino)galactosyl-L-serine
  Core 2a (MUC3A): with O-(N-acetylamino)galactosyl-L-serine
  Core 2a (MUC3B): with O-(N-acetylamino)galactosyl-L-serine
  Core 2a (MUC4): with O-(N-acetylamino)galactosyl-L-serine
  Core 2a (MUC5AC): with O-(N-acetylamino)galactosyl-L-serine
  Core 2a (MUC5B): with O-(N-acetylamino)galactosyl-L-serine
  Core 2a (MUC6): with O-(N-acetylamino)galactosyl-L-serine
  Core 2a (MUC7): with O-(N-acetylamino)galactosyl-L-serine
  Core 2a (MUCL1): with O-(N-acetylamino)galactosyl-L-serine
Evidence (PubMed): 11304796, 10430883

Step 5. CHST4 transfers SO4(2-) from PAPS to Core 2 mucins
Core 2 mucins + PAPS => H+ + PAP + Core 2S mucins
Compartment: Golgi lumen
Enzyme or catalyst: CHST4 [Golgi membrane], N-acetylglucosamine 6-O-sulfotransferase activity (EC 2.8.2)
Carbohydrate sulfotransferase 4 (CHST4) transfers sulfate (SO4(2-)) from the high energy donor 3'-phospho-5'-adenylyl sulfate (PAPS) to position 6 of non-reducing N-acetylglucosamine (GlcNAc) residues of mucin-associated glycans that ultimately serve as SELL ligands which are present in high endothelial cells (HEVs) and play a central role in lymphocyte homing at sites of inflammation. CHST4 preferentially sulfates Core 2 mucins (Bistrup et al. 1999). CHST4 is localised to the Golgi membrane (de Graffenried & Bertozzi 2004).
Where:
  PAPS = 3'-phosphonato-5'-adenylyl sulfate(4-)
  PAP = adenosine 3',5'-bismonophosphate(4-)
  Core 2S mucins = any of Core 2S (MUC1), Core 2S (MUC12), Core 2S (MUC13), Core 2S (MUC15), Core 2S (MUC16), Core 2S (MUC17), Core 2S (MUC19), Core 2S (MUC2), Core 2S (MUC20), Core 2S (MUC21), Core 2S (MUC3A), Core 2S (MUC3B), Core 2S (MUC4), Core 2S (MUC5AC), Core 2S (MUC5B), Core 2S (MUC6), Core 2S (MUC7), Core 2S (MUCL1)
  Core 2S (MUC1): with O-(N-acetylamino)galactosyl-L-serine
  Core 2S (MUC12): with O-(N-acetylamino)galactosyl-L-serine
  Core 2S (MUC13): with O-(N-acetylamino)galactosyl-L-serine
  Core 2S (MUC15): with O-(N-acetylamino)galactosyl-L-serine
  Core 2S (MUC16): with O-(N-acetylamino)galactosyl-L-serine
  Core 2S (MUC17): with O-(N-acetylamino)galactosyl-L-serine
  Core 2S (MUC19): with O-(N-acetylamino)galactosyl-L-serine
  Core 2S (MUC2): with O-(N-acetylamino)galactosyl-L-serine
  Core 2S (MUC20): with O-(N-acetylamino)galactosyl-L-serine
  Core 2S (MUC21): with O-(N-acetylamino)galactosyl-L-serine
  Core 2S (MUC3A): with O-(N-acetylamino)galactosyl-L-serine
  Core 2S (MUC3B): with O-(N-acetylamino)galactosyl-L-serine
  Core 2S (MUC4): with O-(N-acetylamino)galactosyl-L-serine
  Core 2S (MUC5AC): with O-(N-acetylamino)galactosyl-L-serine
  Core 2S (MUC5B): with O-(N-acetylamino)galactosyl-L-serine
  Core 2S (MUC6): with O-(N-acetylamino)galactosyl-L-serine
  Core 2S (MUC7): with O-(N-acetylamino)galactosyl-L-serine
  Core 2S (MUCL1): with O-(N-acetylamino)galactosyl-L-serine
Evidence (PubMed): 10330415, 12855678
Follows, from another pathway: SLC35B2,3 exchange cytosolic PAPS with Golgi PAP (in Transport of nucleotide sugars)

Step 6. B3GNT6 transfers GlcNAc to Tn antigen
Tn antigens + UDP-GlcNAc => Core 3 mucins + H+ + UDP
Compartment: Golgi lumen
Enzyme or catalyst: B3GNTs [Golgi membrane], acetylgalactosaminyl-O-glycosyl-glycoprotein beta-1,3-N-acetylglucosaminyltransferase activity (EC 2.4.1.147)
Acetylgalactosaminyl-O-glycosyl-glycoprotein beta-1,3-N-acetylglucosaminyltransferase (B3GNT6) catalyzes the addition of N-acetylglucosamine to the T antigen to form the Core 3 glycoprotein (Vavasseur et al., 2006). The reaction occurs in the Golgi.
The UDP-GlcNAc:betaGal beta-1,3-N-acetylglucosaminyltransferase family (B3GNTs) consists of 9 members in humans (Kolbinger et al, 1998; Shiraishi et al, 2001; Togayachi et al, 2001; Iwai et al, 2002; Huang et al, 2004; Ishida et al, 2005; Zheng et al, 2004).
Where:
  Core 3 mucins = any of Core 3 (MUC1), Core 3 (MUC12), Core 3 (MUC13), Core 3 (MUC15), Core 3 (MUC16), Core 3 (MUC17), Core 3 (MUC19), Core 3 (MUC2), Core 3 (MUC20), Core 3 (MUC21), Core 3 (MUC3A), Core 3 (MUC3B), Core 3 (MUC4), Core 3 (MUC5AC), Core 3 (MUC5B), Core 3 (MUC6), Core 3 (MUC7), Core 3 (MUCL1)
  Core 3 (MUC1): with O-(N-acetylamino)galactosyl-L-serine
  Core 3 (MUC12): with O-(N-acetylamino)galactosyl-L-serine
  Core 3 (MUC13): with O-(N-acetylamino)galactosyl-L-serine
  Core 3 (MUC15): with O-(N-acetylamino)galactosyl-L-serine
  Core 3 (MUC16): with O-(N-acetylamino)galactosyl-L-serine
  Core 3 (MUC17): with O-(N-acetylamino)galactosyl-L-serine
  Core 3 (MUC19): with O-(N-acetylamino)galactosyl-L-serine
  Core 3 (MUC2): with O-(N-acetylamino)galactosyl-L-serine
  Core 3 (MUC20): with O-(N-acetylamino)galactosyl-L-serine
  Core 3 (MUC21): with O-(N-acetylamino)galactosyl-L-serine
  Core 3 (MUC3A): with O-(N-acetylamino)galactosyl-L-serine
  Core 3 (MUC3B): with O-(N-acetylamino)galactosyl-L-serine
  Core 3 (MUC4): with O-(N-acetylamino)galactosyl-L-serine
  Core 3 (MUC5AC): with O-(N-acetylamino)galactosyl-L-serine
  Core 3 (MUC5B): with O-(N-acetylamino)galactosyl-L-serine
  Core 3 (MUC6): with O-(N-acetylamino)galactosyl-L-serine
  Core 3 (MUC7): with O-(N-acetylamino)galactosyl-L-serine
  Core 3 (MUCL1): with O-(N-acetylamino)galactosyl-L-serine
  B3GNTs = any of UDP-GlcNAc:betaGal beta-1,3-N-acetylglucosaminyltransferase 6 (B3GNT6), UDP-GlcNAc:betaGal beta-1,3-N-acetylglucosaminyltransferase 9 (B3GNT9), B3GNTL1 (QTGAL), UDP-GlcNAc:betaGal beta-1,3-N-acetylglucosaminyltransferase 2 (B3GNT2), UDP-GlcNAc:betaGal beta-1,3-N-acetylglucosaminyltransferase 3 (B3GNT3), UDP-GlcNAc:betaGal beta-1,3-N-acetylglucosaminyltransferase 4 (B3GNT4), UDP-GlcNAc:betaGal beta-1,3-N-acetylglucosaminyltransferase 5 (B3GNT5), UDP-GlcNAc:betaGal beta-1,3-N-acetylglucosaminyltransferase 7 (B3GNT7), UDP-GlcNAc:betaGal beta-1,3-N-acetylglucosaminyltransferase 8 (B3GNT8)
Evidence (PubMed): 9417100, 11283017, 11821425, 7655172, 15486459, 11042166, 15560372, 17113861, 15620693
Leads to: step 7

Step 7. GCNT3 transfers GlcNAc to Core 3 mucin
Core 3 mucins + UDP-GlcNAc => Core 4 mucins + H+ + UDP
Compartment: Golgi lumen
Enzyme or catalyst: GCNT3 [Golgi membrane], beta-1,3-galactosyl-O-glycosyl-glycoprotein beta-1,6-N-acetylglucosaminyltransferase activity (EC 2.4.1.102)
The glycosyltransferase GCNT3 mediates core 2 and core 4 O-glycan branching (Yeh et al, 1999; Schwientek et al, 1999).
Where:
  Core 4 mucins = any of Core 4 (MUC1), Core 4 (MUC12), Core 4 (MUC13), Core 4 (MUC15), Core 4 (MUC16), Core 4 (MUC17), Core 4 (MUC19), Core 4 (MUC2), Core 4 (MUC20), Core 4 (MUC21), Core 4 (MUC3A), Core 4 (MUC3B), Core 4 (MUC4), Core 4 (MUC5AC), Core 4 (MUC5B), Core 4 (MUC6), Core 4 (MUC7), Core 4 (MUCL1)
  Core 4 (MUC1): with O-(N-acetylamino)galactosyl-L-serine
  Core 4 (MUC12): with O-(N-acetylamino)galactosyl-L-serine
  Core 4 (MUC13): with O-(N-acetylamino)galactosyl-L-serine
  Core 4 (MUC15): with O-(N-acetylamino)galactosyl-L-serine
  Core 4 (MUC16): with O-(N-acetylamino)galactosyl-L-serine
  Core 4 (MUC17): with O-(N-acetylamino)galactosyl-L-serine
  Core 4 (MUC19): with O-(N-acetylamino)galactosyl-L-serine
  Core 4 (MUC2): with O-(N-acetylamino)galactosyl-L-serine
  Core 4 (MUC20): with O-(N-acetylamino)galactosyl-L-serine
  Core 4 (MUC21): with O-(N-acetylamino)galactosyl-L-serine
  Core 4 (MUC3A): with O-(N-acetylamino)galactosyl-L-serine
  Core 4 (MUC3B): with O-(N-acetylamino)galactosyl-L-serine
  Core 4 (MUC4): with O-(N-acetylamino)galactosyl-L-serine
  Core 4 (MUC5AC): with O-(N-acetylamino)galactosyl-L-serine
  Core 4 (MUC5B): with O-(N-acetylamino)galactosyl-L-serine
  Core 4 (MUC6): with O-(N-acetylamino)galactosyl-L-serine
  Core 4 (MUC7): with O-(N-acetylamino)galactosyl-L-serine
  Core 4 (MUCL1): with O-(N-acetylamino)galactosyl-L-serine
Evidence (PubMed): 9988682, 9915862

Step 8. Addition of GlcNAc to the Tn antigen via a beta-1,6 linkage forms a Core 6 glycoprotein
Tn antigens + UDP-GlcNAc => Core 6 mucins + UDP
Compartment: Golgi lumen
An unknown N-acetylglucosaminyltransferase mediates the transfer of GlcNAc to Tn antigens via an beta-1,6 linkage to create Core 6 mucins (Brockhausen et al. 2009).
Where:
  Core 6 mucins = any of Core 6 (MUC1), Core 6 (MUC12), Core 6 (MUC13), Core 6 (MUC15), Core 6 (MUC16), Core 6 (MUC17), Core 6 (MUC19), Core 6 (MUC2), Core 6 (MUC20), Core 6 (MUC21), Core 6 (MUC3A), Core 6 (MUC3B), Core 6 (MUC4), Core 6 (MUC5AC), Core 6 (MUC5B), Core 6 (MUC6), Core 6 (MUC7), Core 6 (MUCL1)
  Core 6 (MUC1): with O-(N-acetylamino)galactosyl-L-serine
  Core 6 (MUC12): with O-(N-acetylamino)galactosyl-L-serine
  Core 6 (MUC13): with O-(N-acetylamino)galactosyl-L-serine
  Core 6 (MUC15): with O-(N-acetylamino)galactosyl-L-serine
  Core 6 (MUC16): with O-(N-acetylamino)galactosyl-L-serine
  Core 6 (MUC17): with O-(N-acetylamino)galactosyl-L-serine
  Core 6 (MUC19): with O-(N-acetylamino)galactosyl-L-serine
  Core 6 (MUC2): with O-(N-acetylamino)galactosyl-L-serine
  Core 6 (MUC20): with O-(N-acetylamino)galactosyl-L-serine
  Core 6 (MUC21): with O-(N-acetylamino)galactosyl-L-serine
  Core 6 (MUC3A): with O-(N-acetylamino)galactosyl-L-serine
  Core 6 (MUC3B): with O-(N-acetylamino)galactosyl-L-serine
  Core 6 (MUC4): with O-(N-acetylamino)galactosyl-L-serine
  Core 6 (MUC5AC): with O-(N-acetylamino)galactosyl-L-serine
  Core 6 (MUC5B): with O-(N-acetylamino)galactosyl-L-serine
  Core 6 (MUC6): with O-(N-acetylamino)galactosyl-L-serine
  Core 6 (MUC7): with O-(N-acetylamino)galactosyl-L-serine
  Core 6 (MUCL1): with O-(N-acetylamino)galactosyl-L-serine
Leads to: step 9

Step 9. Addition of galactose to Core 6 glycoprotein
Core 6 mucins + UDP-Gal => extended Core 6 mucins + UDP
Compartment: Golgi lumen
Enzyme or catalyst: B4GALT5 [Golgi membrane], galactosyltransferase activity (EC 2.4.1)
Beta-1,4-galactosyltransferase 5 (B4GALT5) mediates the transfer of galactose from UDP-galactose to Core 6 glycoproteins (Sato et al. 1998).
Where:
  extended Core 6 mucins = any of entended Core 6 (MUC13), extended Core 6 (MUC1), extended Core 6 (MUC12), extended Core 6 (MUC15), extended Core 6 (MUC16), extended Core 6 (MUC17), extended Core 6 (MUC19), extended Core 6 (MUC2), extended Core 6 (MUC20), extended Core 6 (MUC21), extended Core 6 (MUC3A), extended Core 6 (MUC3B), extended Core 6 (MUC4), extended Core 6 (MUC5AC), extended Core 6 (MUC5B), extended Core 6 (MUC6), extended Core 6 (MUC7), extended Core 6 (MUCL1)
  entended Core 6 (MUC13): with O-(N-acetylamino)galactosyl-L-serine
  extended Core 6 (MUC1): with O-(N-acetylamino)galactosyl-L-serine
  extended Core 6 (MUC12): with O-(N-acetylamino)galactosyl-L-serine
  extended Core 6 (MUC15): with O-(N-acetylamino)galactosyl-L-serine
  extended Core 6 (MUC16): with O-(N-acetylamino)galactosyl-L-serine
  extended Core 6 (MUC17): with O-(N-acetylamino)galactosyl-L-serine
  extended Core 6 (MUC19): with O-(N-acetylamino)galactosyl-L-serine
  extended Core 6 (MUC2): with O-(N-acetylamino)galactosyl-L-serine
  extended Core 6 (MUC20): with O-(N-acetylamino)galactosyl-L-serine
  extended Core 6 (MUC21): with O-(N-acetylamino)galactosyl-L-serine
  extended Core 6 (MUC3A): with O-(N-acetylamino)galactosyl-L-serine
  extended Core 6 (MUC3B): with O-(N-acetylamino)galactosyl-L-serine
  extended Core 6 (MUC4): with O-(N-acetylamino)galactosyl-L-serine
  extended Core 6 (MUC5AC): with O-(N-acetylamino)galactosyl-L-serine
  extended Core 6 (MUC5B): with O-(N-acetylamino)galactosyl-L-serine
  extended Core 6 (MUC6): with O-(N-acetylamino)galactosyl-L-serine
  extended Core 6 (MUC7): with O-(N-acetylamino)galactosyl-L-serine
  extended Core 6 (MUCL1): with O-(N-acetylamino)galactosyl-L-serine
  B4GALT5 = any of B4GALT5, B4GALT6
Evidence (PubMed): 9435216

Step 10. Addition of GlcNAc to the Tn antigen via an alpha-1,3 linkage forms a Core 5 glycoprotein
Tn antigens + UDP-GlcNAc => Core 5 mucins + UDP
Compartment: Golgi lumen
An unknown N-acetylglucosaminyltransferase mediates the transfer of GlcNAc to Tn antigens via an alpha-1,3 linkage to create Core 5 mucins (Brockhausen et al. 2009).
Where:
  Core 5 mucins = any of Core 5 (MUC1), Core 5 (MUC12), Core 5 (MUC13), Core 5 (MUC15), Core 5 (MUC16), Core 5 (MUC17), Core 5 (MUC19), Core 5 (MUC2), Core 5 (MUC20), Core 5 (MUC21), Core 5 (MUC3A), Core 5 (MUC3B), Core 5 (MUC4), Core 5 (MUC5AC), Core 5 (MUC5B), Core 5 (MUC6), Core 5 (MUC7), Core 5 (MUCL1)
  Core 5 (MUC1): with O-(N-acetylamino)galactosyl-L-serine
  Core 5 (MUC12): with O-(N-acetylamino)galactosyl-L-serine
  Core 5 (MUC13): with O-(N-acetylamino)galactosyl-L-serine
  Core 5 (MUC15): with O-(N-acetylamino)galactosyl-L-serine
  Core 5 (MUC16): with O-(N-acetylamino)galactosyl-L-serine
  Core 5 (MUC17): with O-(N-acetylamino)galactosyl-L-serine
  Core 5 (MUC19): with O-(N-acetylamino)galactosyl-L-serine
  Core 5 (MUC2): with O-(N-acetylamino)galactosyl-L-serine
  Core 5 (MUC20): with O-(N-acetylamino)galactosyl-L-serine
  Core 5 (MUC21): with O-(N-acetylamino)galactosyl-L-serine
  Core 5 (MUC3A): with O-(N-acetylamino)galactosyl-L-serine
  Core 5 (MUC3B): with O-(N-acetylamino)galactosyl-L-serine
  Core 5 (MUC4): with O-(N-acetylamino)galactosyl-L-serine
  Core 5 (MUC5AC): with O-(N-acetylamino)galactosyl-L-serine
  Core 5 (MUC5B): with O-(N-acetylamino)galactosyl-L-serine
  Core 5 (MUC6): with O-(N-acetylamino)galactosyl-L-serine
  Core 5 (MUC7): with O-(N-acetylamino)galactosyl-L-serine
  Core 5 (MUCL1): with O-(N-acetylamino)galactosyl-L-serine

Step 11. Addition of GalNAc to the Tn antigen via an alpha-1,6 linkage forms a Core 7 glycoprotein
Tn antigens + UDP-GalNAc => Core 7 mucins + UDP
Compartment: Golgi lumen
An unknown N-acetylgalactosaminyltransferase mediates the transfer of GalNAc is transferred to Tn antigens via an alpha-1,6 linkage to create Core 7 mucins (Brockhausen et al. 2009).
Where:
  Core 7 mucins = any of Core 7 (MUC1), Core 7 (MUC12), Core 7 (MUC13), Core 7 (MUC15), Core 7 (MUC16), Core 7 (MUC17), Core 7 (MUC19), Core 7 (MUC2), Core 7 (MUC20), Core 7 (MUC21), Core 7 (MUC3A), Core 7 (MUC3B), Core 7 (MUC4), Core 7 (MUC5AC), Core 7 (MUC5B), Core 7 (MUC6), Core 7 (MUC7), Core 7 (MUCL1)
  Core 7 (MUC1): with O-(N-acetylamino)galactosyl-L-serine
  Core 7 (MUC12): with O-(N-acetylamino)galactosyl-L-serine
  Core 7 (MUC13): with O-(N-acetylamino)galactosyl-L-serine
  Core 7 (MUC15): with O-(N-acetylamino)galactosyl-L-serine
  Core 7 (MUC16): with O-(N-acetylamino)galactosyl-L-serine
  Core 7 (MUC17): with O-(N-acetylamino)galactosyl-L-serine
  Core 7 (MUC19): with O-(N-acetylamino)galactosyl-L-serine
  Core 7 (MUC2): with O-(N-acetylamino)galactosyl-L-serine
  Core 7 (MUC20): with O-(N-acetylamino)galactosyl-L-serine
  Core 7 (MUC21): with O-(N-acetylamino)galactosyl-L-serine
  Core 7 (MUC3A): with O-(N-acetylamino)galactosyl-L-serine
  Core 7 (MUC3B): with O-(N-acetylamino)galactosyl-L-serine
  Core 7 (MUC4): with O-(N-acetylamino)galactosyl-L-serine
  Core 7 (MUC5AC): with O-(N-acetylamino)galactosyl-L-serine
  Core 7 (MUC5B): with O-(N-acetylamino)galactosyl-L-serine
  Core 7 (MUC6): with O-(N-acetylamino)galactosyl-L-serine
  Core 7 (MUC7): with O-(N-acetylamino)galactosyl-L-serine
  Core 7 (MUCL1): with O-(N-acetylamino)galactosyl-L-serine

Step 12. Addition of galactose to the Tn antigen via an alpha-1,3 linkage forms a Core 8 glycoprotein
Tn antigens + UDP-Gal => Core 8 mucins + UDP
Compartment: Golgi lumen
An unknown galactosyltransferase mediates the transfer of galactose is transferred to Tn antigens via an alpha-1,3 linkage to create Core 8 mucins (Brockhausen et al. 2009).
Where:
  Core 8 mucins = any of Core 8 (MUC1), Core 8 (MUC12), Core 8 (MUC13), Core 8 (MUC15), Core 8 (MUC16), Core 8 (MUC17), Core 8 (MUC19), Core 8 (MUC2), Core 8 (MUC20), Core 8 (MUC21), Core 8 (MUC3A), Core 8 (MUC3B), Core 8 (MUC4), Core 8 (MUC5AC), Core 8 (MUC5B), Core 8 (MUC6), Core 8 (MUC7), Core 8 (MUCL1)
  Core 8 (MUC1): with O-(N-acetylamino)galactosyl-L-serine
  Core 8 (MUC12): with O-(N-acetylamino)galactosyl-L-serine
  Core 8 (MUC13): with O-(N-acetylamino)galactosyl-L-serine
  Core 8 (MUC15): with O-(N-acetylamino)galactosyl-L-serine
  Core 8 (MUC16): with O-(N-acetylamino)galactosyl-L-serine
  Core 8 (MUC17): with O-(N-acetylamino)galactosyl-L-serine
  Core 8 (MUC19): with O-(N-acetylamino)galactosyl-L-serine
  Core 8 (MUC2): with O-(N-acetylamino)galactosyl-L-serine
  Core 8 (MUC20): with O-(N-acetylamino)galactosyl-L-serine
  Core 8 (MUC21): with O-(N-acetylamino)galactosyl-L-serine
  Core 8 (MUC3A): with O-(N-acetylamino)galactosyl-L-serine
  Core 8 (MUC3B): with O-(N-acetylamino)galactosyl-L-serine
  Core 8 (MUC4): with O-(N-acetylamino)galactosyl-L-serine
  Core 8 (MUC5AC): with O-(N-acetylamino)galactosyl-L-serine
  Core 8 (MUC5B): with O-(N-acetylamino)galactosyl-L-serine
  Core 8 (MUC6): with O-(N-acetylamino)galactosyl-L-serine
  Core 8 (MUC7): with O-(N-acetylamino)galactosyl-L-serine
  Core 8 (MUCL1): with O-(N-acetylamino)galactosyl-L-serine

Participating genes (sub-pathways included) (65): A4GNT, B3GNT2, B3GNT3, B3GNT4, B3GNT5, B3GNT6, B3GNT7, B3GNT8, B3GNT9, B4GALT5, B4GALT6, C1GALT1, C1GALT1C1, CHST4, GALNT1, GALNT10, GALNT11, GALNT12, GALNT13, GALNT14, GALNT15, GALNT16, GALNT17, GALNT18, GALNT2, GALNT3, GALNT4, GALNT5, GALNT6, GALNT7, GALNT8, GALNT9, GALNTL5, GALNTL6, GCNT1, GCNT3, GCNT4, GCNT7, MUC1, MUC12, MUC13, MUC15, MUC16, MUC17, MUC19, MUC2, MUC20, MUC21, MUC3A, MUC3B, MUC4, MUC5AC, MUC5B, MUC6, MUC7, MUCL1, QTGAL, ST3GAL1, ST3GAL2, ST3GAL3, ST3GAL4, ST6GAL1, ST6GALNAC2, ST6GALNAC3, ST6GALNAC4